Permethrin
Helicoverpa armigera, Comparative Toxicogenomics Database, MeSH D026023

Permethrin results in increased expression of mRNA:
- CYB5A (PMID 10620039)
